MNXR151695: tetradecanoyl-CoA:glycylpeptide N-tetradecanoyltransferase

Reaction: tetradecanoyl-CoA + N-Terminal-glycyl-[protein] = CoA + N-Terminal-N-tetradecanoylglycyl-[protein]
Not balanced or not checked.
Compounds:
- tetradecanoyl-CoA (MNXM1104283; chebi:57385), C35H58N7O17P3S, charge -4, SMILES CCCCCCCCCCCCCC(=O)SCCNC(=O)CCNC(=O)[C@H](O)C(C)(C)COP(=O)([O-])OP(=O)([O-])OC[C@H]1O[C@@H](N2C=NC3=C2N=CN=C3N)[C@H](O)[C@@H]1OP(=O)([O-])[O-]
- N-Terminal-glycyl-[protein] (MNXM729762; keggC:C02038), C4H7N2O3*, charge 0, SMILES [*][C@H](NC(=O)CN)C(=O)O
- CoA (MNXM727276; chebi:57287), C21H32N7O16P3S, charge -4, SMILES CC(C)(COP(=O)([O-])OP(=O)([O-])OC[C@H]1O[C@@H](N2C=NC3=C2N=CN=C3N)[C@H](O)[C@@H]1OP(=O)([O-])[O-])[C@@H](O)C(=O)NCCC(=O)NCCS
- N-Terminal-N-tetradecanoylglycyl-[protein] (MNXM739029; keggC:C03881), C18H33N2O4*, charge 0, SMILES [*][C@H](NC(=O)CNC(=O)CCCCCCCCCCCCC)C(=O)O
EC numbers: 2.3.1.97 (glycylpeptide N-tetradecanoyltransferase)

The same reaction in each source database:
- KEGG R03992 (tetradecanoyl-CoA:glycylpeptide N-tetradecanoyltransferase): Tetradecanoyl-CoA + N-Terminal-glycyl-[protein] <=> CoA + N-Terminal-N-tetradecanoylglycyl-[protein]
